DNA mismatch repair protein MutL
KEGG ortholog K03572
Symbol: mutL

[Pathways]
* Mismatch repair (map03430)

[Functional classification]
* KEGG Orthology (KO) > Brite Hierarchies > Protein families: genetic information processing > DNA repair and recombination proteins
* DNA repair and recombination proteins > Prokaryotic type > SSBR (single strand breaks repair) > MMR (mismatch excision repair) > Molecular matchmaker

[Genes in model organisms]
* Escherichia coli K-12 MG1655: mutL
* Bacillus subtilis subsp. subtilis 168: mutL
* Pseudomonas aeruginosa PAO1: mutL
* Synechocystis sp. PCC 6803: mutL

[Cross-references]
* COG: COG0323

[References]
* Yamamoto T et al. Evidence for ATP-dependent structural rearrangement of nuclease catalytic site in DNA mismatch repair endonuclease MutL. J Biol Chem 286:42337-48 (2011) doi:10.1074/jbc.M111.277335
